# beta-Alanine metabolism (PW000896, pae00410)

Organism: Pseudomonas aeruginosa PAO1
Source: PAMDB

## Proteins
4-aminobutyrate aminotransferase (gabT, PA0266); Aspartate 1-decarboxylase (panD, PA4731); Fatty acid oxidation complex subunit alpha (fadB, PA3014); Pantothenate synthetase (panC, PA4730); Spermidine synthase (speE, PA1687)

## Metabolites
(R)-Pantoate; 5'-Methylthioadenosine; ADP; Acetyl-CoA; Acrylyl-CoA; Adenosine monophosphate; Adenosine triphosphate; Aldehyde; Ammonia; Carbon dioxide; D-4'-Phosphopantothenate; Ethylenediamine; Hydrogen ion; Hydrogen peroxide; L-Aspartic acid; L-Glutamate; L-Histidine; Malonic semialdehyde; Malonyl-CoA; NAD; NADH; Oxygen; Pantothenic acid; Propionyl-CoA; Pyrophosphate; Quinolinic acid; S-Adenosylmethioninamine; Spermidine; Spermine; Succinic acid semialdehyde; Thymine; Uracil; Water; alpha-Ketoglutarate; beta-Alanine; beta-Aminopropionitrile; gamma-Aminobutyric acid